Candidate Homo sapiens genes, from OCR of the figure and alias matching: DECR1, GABPA, NFE2L2, NKRF, NFKB1, SOD2, INSR, IGF1R, INSRR

Caption: Glucose availability is a major factor in the maintenance of redox homeostasis through the reduction in oxidized NADP+, which is used for the subsequent reduction in oxidized glutathione and thiols. At the same time NADPH is used for synthesis of DNA and fatty acid synthesis and is needed for activities of NADPH oxidases, NO-synthase and other processes. The scheme is simplified and regulatory networks functioning in living systems are much more complex and include other mechanisms and feedback loops. For example, it was recently shown that the deletion of Nrf2 in mice can be—to a large extent—compensated by other adaptive mechanisms in conditions of caloric restriction []. This suggests that robust regulatory network beyond Nrf2 and FOXO transcription factors exists in order to maintain redox balance. Abbreviations: PPP—pentose phosphate pathway, NOX—NADPH oxidase, NOS—nitric oxide synthase, GSH—glutathione, GSSG—glutathione disulfide, Pr—protein, PrSSPr—disulfide bonds between/within the proteins and other molecules, ARE—antioxidant response element, InsR—insulin receptor, cAMP—cyclic adenosine monophosphate, FOXO—forheadkbox O transcription factors, Prx3—peroxiredoxin 3, Nrf2—Nuclear factor (erythroid-derived 2)-like 2 transcription factor, MnSOD—manganese superoxide dismutase, NF-kB—nuclear factor kappa-light-chain-enhancer of activated B cells.
Paper: Glucose as a Major Antioxidant: When, What for and Why It Fails?. Andriy Cherkas, et al. Antioxidants (Basel). 2020 Feb;9(2):140. PMC7070274, F2
Pathway figure: Glucose availability is a major factor in the maintenance of redox homeostasis through the reduction in oxidized NADP+, which is used for the subsequent reduction in oxidized glutathione and thiols
